levopimaradienol (cpd25388) in ModelSEED biochemistry

formula C20H32O, charge 0, mass 288.0; SMILES CC(C)C1=CC[C@H]2C(=C1)CCC1[C@](C)(CO)CCC[C@@]12C; InChIKey CYOURYOZWLIJFB-UMQXSMKFSA-N

MetaCyc CPD-8705

Formed in:
- NADPH + O2 + H+ + Levopimaradiene => H2O + NADP + levopimaradienol (rxn24972, EC 1.14.13.-)
- NADPH + eicosanal => NADP + 9 H+ + levopimaradienol (rxn36151, EC 1.1.1.71)
- NADH + eicosanal => NAD + 9 H+ + levopimaradienol (rxn36152, EC 1.1.1.71)
- NADPH + H+ + Isopimaradienal => NADP + levopimaradienol (rxn36254, EC 1.1.1.71)
- NADH + H+ + Isopimaradienal => NAD + levopimaradienol (rxn36255, EC 1.1.1.71)
Consumed in:
- NADPH + O2 + H+ + levopimaradienol => H2O + NADP + levopiramadiene-diol (rxn24974, EC 1.14.13.-)
- NADP + levopimaradienol <=> NADPH + H+ + Abietal (rxn36236, EC 1.1.1.71)
- NAD + levopimaradienol <=> NADH + H+ + Abietal (rxn36237, EC 1.1.1.71)
- NADP + levopimaradienol <=> NADPH + H+ + levopimaradienal (rxn36246, EC 1.1.1.71)
- NAD + levopimaradienol <=> NADH + H+ + levopimaradienal (rxn36247, EC 1.1.1.71)
- NADP + levopimaradienol <=> NADPH + H+ + neoabietadienal (rxn36248, EC 1.1.1.71)
- NAD + levopimaradienol <=> NADH + H+ + neoabietadienal (rxn36249, EC 1.1.1.71)
- NADP + levopimaradienol <=> NADPH + H+ + Palustradienal (rxn36250, EC 1.1.1.71)
- NAD + levopimaradienol <=> NADH + H+ + Palustradienal (rxn36251, EC 1.1.1.71)
- NADP + levopimaradienol => NADPH + 3 H+ + dehydroabietadienal (rxn36252, EC 1.1.1.71)
- NAD + levopimaradienol => NADH + 3 H+ + dehydroabietadienal (rxn36253, EC 1.1.1.71)
- 2 O2 + 2 Reduced flavin + levopimaradienol <=> 3 H2O + 3 H+ + L-Pimaric acid + 2 Flavin (rxn42221)
- O2 + Reduced flavin + levopimaradienol <=> H2O + H+ + Flavin + levopiramadiene-diol (rxn47826)